MNXR122002: RXN-7691.c

Reaction: 2-methylpropanoate + H(+) + acetate = 4-methyl-3-oxopentanoate + H2O
Mass and charge balanced.

The same reaction in each source database:
- MetaCyc RXN-7691: 4-methyl-3-oxopentanoate + H2O => H+ + isobutanoate + acetate
- ModelSEED rxn24381 (RXN-7691.c): H2O + beta-Ketoisocaproate = Acetate + H+ + Isobutyrate
